Restoration of type 1 iodothyronine deiodinase expression in renal cancer cells downregulates oncoproteins and affects key metabolic pathways as well as anti-oxidative system
Restoration of type 1 iodothyronine deiodinase expression in renal cancer cells downregulates oncoproteins and affects key metabolic pathways as well as anti-oxidative system. Piotr Popławski, et al. PLoS One. 2017;12(12):e0190179. PMC5741248, Fig 10

Changes in protein levels are illustrated with green (decreased level) and red (increased level) colors. Induction of DIO1 expression in renal cancer cells results in robust downregulation of oncoproteins that are well known inhibitors of apoptosis and promoters of ccRCC proliferation, migration and invasion (left side of the drawing). Simultaneously, restoration of DIO1 in ccRCC cells leads to enhanced expression of proteins that contribute to metabolic reprogramming of renal tumors and affect PPP, TCA cycle, metabolism of amino acids and lipids. This may be associated with prominent induction of ROS that in turn trigger antioxidative response and results in enhanced levels of proteins of Nrf2 pathway (right side of the drawing). On the other hand, induced DIO1 expression can also possibly result in attenuation of ROS-scavenging system by decreasing GLUD1 and inducing FAH (middle part of the drawing). Altogether, this may possibly result in ROS levels that exceed the compensatory buffering systems of ccRCC cells and trigger mechanisms leading to apoptosis or autophagy.

Text mining of the figure suggests these Homo sapiens genes: DIO1, GLUD1, TKT, ANPEP, FAH, TGM2, NAMPT, IDH2, TBC1D2, NDUFA3, CYP4F11, NMI, TGFBI, CD74, FMNL2, APBB1IP, ASAP1, LRRFIP1, NMT2, STAT3, AKR1C2, AKR1B10, AKR1C1, AKR1C3, GCLC, UGT1A6
